Target: DALRD3
Organism: Homo sapiens
Identifier: Q5D0E6
Protein name: DALR anticodon-binding domain-containing protein 3

Regulation collected from pathway and interaction resources:
NR1I2 (Nuclear receptor subfamily 1 group I member 2) induces transcription of DALRD3 [HTRI, HTRIdb, DoRothEA confidence D; PMID 19129222]

Intercellular roles and location: intracellular